mini-ykkC regulon
Burkholderia xenovorans LB400, RegPrecise 3

Biological process: Multidrug resistance
Regulator family: RF01068
Regulog: mini-ykkC - Burkholderia
Regulator type: RNA regulatory element
Size: 1 genes in 1 operons
Method: comparative genomics reconstruction; positions are relative to the first gene's start codon

Regulated operons:
- ykkC. Element: CGTAAGGACGACCTT... at -63 (score 38.1). Genes: ykkC (Bxe_A3247): Quaternary ammonium compound-resistance protein sugE.
